Toxyl angelate
KEGG compound C08981

[Properties]
- Formula: C18H20O4
- Exact mass: 300.1362
- Mol weight: 300.35

[Cross-references]
- CAS: 106928-36-3
- PubChem: 11173
- KNApSAcK: C00002411
- NIKKAJI: J2.767.723A
